Flutamide
Mus musculus, Comparative Toxicogenomics Database, MeSH D005485

Flutamide results in increased expression of mRNA:
- Aldoa, Atf3, Atp5f1c, Bax, Cox18, Cox7a2l, Cyb5r1, Dmac2l, Dnaja3, Gadd45a, Galm, Gclc, Gla, Gpi1, Grpel2, Gsr, Gsta2, Hexa, Hk1, Hk2, Hmox1, Ndufa3, Ndufab1, Pmaip1, Txn2, Ugt1a6a, Uqcrq, Vldlr (PMID 17702527)
- Atf4, Atf6, Atg3, Atg7, Bcl2l1, Casp12, Casp3, Casp9, Ddit3, Edem1, Eif2a, Eif2ak3, Ern1, Hif1a, Hspa5, Map1lc3b, Map3k5, Mapk10, Mapk8, Mapk9, Ulk1, Xbp1 (PMID 32662666)
- Ccl11, Cxcl2, Gata3, Il5, Stat6 (PMID 21735453)
- Ndufs8, Nthl1, Uqcrc2 (PMID 19442681)
- Cyp17a1, Esr2 (PMID 11509743)
- Fshb, Lhb (PMID 34954075)
- Ager (PMID 24747151)
- Nlrp3 (PMID 28138970)
- Star (PMID 14630719)

Flutamide results in decreased expression of mRNA:
- Acaa2, Aifm1, Apex2, Atp5f1a, Atp5mc3, Atp5me, Atp5po, mt-Atp6, Bcl2l1, Bcl2l10, mt-Co2, Cox4i1, Cox5a, Cox8a, Cox8b, Crat, Cul7, mt-Cytb, Dnaja3, Ech1, mt-Nd1, mt-Nd2, mt-Nd5, mt-Nd6, Ndufa13, Ndufa2, Ndufa7, Ndufaf1, Ndufb2, Ndufb5, Ndufs3, Ndufs4, Ndufv3, Perp, Sgpp1, Ung, Uqcrh, Uqcrq (PMID 19442681)
- Acadl, Acadm, Aco2, Acsl1, Acsl5, Aldob, Cpt1a, Cpt2, Ehhadh, Galnt2, Gpam, Hadha, Hadhb, Ndufab1, Ndufb8, Pdk4, Pklr, Slc25a20 (PMID 17702527)
- Ctsb, Esr2, Jund, Mgst1, Stat1 (PMID 11509743)
- Ifng, Tbx2 (PMID 21735453)
- Vegfa (PMID 32662666)

Flutamide analog results in increased expression of mRNA:
- Atf3, Atp5f1c, Cyb5r1, Dmac2l, Gadd45a, Galm, Gla, Gpi1, Grpel2, Hexa, Hk2, Ndufab1, Ugt1a6a, Vldlr (PMID 17702527)

Flutamide results in increased expression of protein:
- Atf6, Eif2ak3, Ern1, Hspa5 (PMID 32662666)
- Bcl2l11, Diablo (PMID 16301331)
- Gpt, Hmgb1 (PMID 24747151)
- Il4 (PMID 21735453)

Flutamide analog results in decreased expression of mRNA:
- Aco2, Galnt2, Hadhb, Ndufab1, Ndufb8, Pdk4, Pfkl, Slc25a20 (PMID 17702527)

Flutamide results in increased activity of protein:
- Casp9 (PMID 16301331)

Flutamide affects the expression of mRNA:
- Cbl (PMID 16301331)

Interactions in context:
- AADAC protein results in increased hydrolysis of Flutamide (PMID 22207054)
- Flutamide binds to and results in decreased activity of AR protein (PMID 14630719)
- Flutamide inhibits the reaction [CD38 gene mutant form results in decreased expression of AR mRNA] (PMID 21840325)
- CBL protein affects the reaction [Flutamide results in increased expression of BCL2L11 protein] (PMID 16301331)
- [CBL protein affects the susceptibility to Flutamide] which affects the expression of BIRC3 mRNA (PMID 16301331)
- [CBL protein affects the susceptibility to Flutamide] which affects the expression of BIRC3 protein (PMID 16301331)
- CBL protein affects the reaction [Flutamide results in increased activity of CASP9 protein] (PMID 16301331)
- CBL protein affects the reaction [Flutamide results in increased expression of DIABLO protein] (PMID 16301331)
- Flutamide inhibits the reaction [CBL protein affects the expression of DIABLO protein] (PMID 16301331)
- Flutamide inhibits the reaction [CD38 gene mutant form results in decreased expression of MYH7 mRNA] (PMID 21840325)
- Flutamide inhibits the reaction [CD38 gene mutant form results in increased expression of MYH6 mRNA] (PMID 21840325)
- Flutamide inhibits the reaction [CD38 gene mutant form results in increased expression of RYR2 mRNA] (PMID 21840325)
- Flutamide inhibits the reaction [CD38 gene mutant form results in increased expression of SLC8A1 mRNA] (PMID 21840325)
- 13,14-dihydro-15-ketoprostaglandin D2 promotes the reaction [Flutamide results in increased expression of CXCL2 mRNA] (PMID 21735453)
- Flutamide inhibits the reaction [Testosterone results in increased expression of FGF8 mRNA] (PMID 16723184)
- 13,14-dihydro-15-ketoprostaglandin D2 promotes the reaction [Flutamide results in increased expression of GATA3 mRNA] (PMID 21735453)
- 13,14-dihydro-15-ketoprostaglandin D2 promotes the reaction [Flutamide results in increased expression of IL4 protein] (PMID 21735453)
- Flutamide inhibits the reaction [Dihydrotestosterone inhibits the reaction [lipopolysaccharide, Escherichia coli O111 B4 results in increased secretion of IL6 protein]] (PMID 31416231)
- Flutamide binds to and results in increased activity of NR1I2 protein (PMID 33049310)
- Flutamide binds to and results in increased activity of PPARG protein (PMID 33049310)
- SOD2 results in decreased susceptibility to Flutamide (PMID 19442681)

Effects on cell and tissue processes:
- Flutamide results in increased apoptotic process, in Seminiferous Tubules, Germ Cells (PMID 16301331)
- Flutamide results in decreased baculum development, in Penis (PMID 32662666)
- Flutamide results in decreased blood vessel development, in Testis (PMID 32662666)
- Flutamide inhibits the reaction [EGF results in increased cell differentiation], in Wolffian Ducts (PMID 8912815)
- Flutamide results in increased cell differentiation, in Spermatogonia (PMID 11466222)
- Flutamide promotes the reaction [INS protein results in increased establishment of protein localization to plasma membrane], in 3T3-L1 Cells (PMID 30591588)
- Flutamide promotes the reaction [[INS protein results in increased establishment of protein localization to plasma membrane] which affects the localization of SLC2A4 protein], in 3T3-L1 Cells (PMID 30591588)
- [Flutamide co-treated with Fulvestrant] inhibits the reaction [bisphenol A results in increased homotypic cell-cell adhesion], in Fetus, Neurons, Spheroids, Cellular (PMID 34049886)
- Flutamide inhibits the reaction [bisphenol A results in increased homotypic cell-cell adhesion], in Fetus, Neurons, Spheroids, Cellular (PMID 34049886)
- [Fulvestrant co-treated with Flutamide] inhibits the reaction [bisphenol A results in increased homotypic cell-cell adhesion], in Fetus, Hypothalamus, Neurons (PMID 34049886)
- Flutamide inhibits the reaction [Albuterol affects myotube differentiation], in Muscle Cells, Cell Line (PMID 36822333)
- Flutamide inhibits the reaction [Dihydrotestosterone affects myotube differentiation], in Muscle Cells, Cell Line (PMID 36822333)
- Flutamide inhibits the reaction [Formoterol Fumarate affects myotube differentiation], in Muscle Cells, Cell Line (PMID 36822333)
- Flutamide inhibits the reaction [Dihydrotestosterone inhibits the reaction [[lipopolysaccharide, Escherichia coli O111 B4 results in increased nitric oxide biosynthetic process] which results in increased secretion of Nitric Oxide]], in RAW 264.7 Cells (PMID 31416231)
- [13,14-dihydro-15-ketoprostaglandin D2 results in increased positive regulation of response to drug] which results in increased susceptibility to Flutamide, in Liver (PMID 21735453)
- Flutamide results in increased positive regulation of T-helper 2 cell cytokine production, in Liver (PMID 21735453)
- Flutamide results in decreased spermatogenesis, in Testis (PMID 14585929, 32662666)
- Flutamide affects urethra development, in Urethra (PMID 32662666)
